Reaction: prostaglandin D2 + H(+) + NADPH = prostaglandin F2alpha + NADP(+)
Mass and charge balanced.

The same reaction in each source database:
- BiGG: Nicotinamide adenine dinucleotide phosphate + Prostaglandin F2alpha = H+ + Nicotinamide adenine dinucleotide phosphate - reduced + Prostaglandin D2
- KEGG: Prostaglandin F2alpha + NADP+ <=> Prostaglandin D2 + NADPH + H+
- MetaCyc: prostaglandin F2alpha + NADP+ <= prostaglandin D2 + NADPH + H+
- Rhea: prostaglandin F2alpha + NADP(+) = prostaglandin D2 + NADPH + H(+)
- SABIO-RK: NADP+ + Prostaglandin F2alpha = H+ + NADPH + Prostaglandin D2
- SABIO-RK: H+ + NADPH + Prostaglandin D2 = NADP+ + Prostaglandin F2
- ModelSEED: NADP + PGF2a = NADPH + H+ + Prostaglandin D2

Names: (5Z, 13E)- (15S)-9Alpha, 11Alpha, 15-Trihydroxyprosta-5, 13-Dienoate:NADP+ 11-Oxidoreductase; (5Z,13E)-(15S)-9alpha,11alpha,15-trihydroxyprosta-5,13-dienoate:NADP+ 11-oxidoreductase; (5Z,13E)-(15S)-9alpha,11alpha,15-trihydroxyprosta-5,13-; NADPH-dependent prostaglandin D2 11-keto reductase; PGD2 11-ketoreductase; PGF synthetase; PGF2alpha synthetase; R02684; dienoate:NADP+ 11-oxidoreductase; prostaglandin 11-keto reductase; prostaglandin 11-ketoreductase; prostaglandin D2-ketoreductase; prostaglandin F synthase; prostaglandin F synthetase; prostaglandin-D2 11-reductase; prostaglandin-F synthase; reductase, 15-hydroxy-11-oxoprostaglandin; synthetase, prostaglandin F2alpha; rxn728_m; rxn728_p
EC numbers: 1.1.1.188 (prostaglandin-F synthase)
Source identifiers: BiGG HMR_1329, KEGG R02684, MetaCyc 1.1.1.188-RXN, Rhea 10140, SABIO-RK 2579, SABIO-RK 7828, ModelSEED rxn01942, ModelSEED rxn32676, ModelSEED rxn32679
MetaNetX MNXR189139
